Enzyme class EC 2.1.2.-: Transferases > Transferring one-carbon groups > Hydroxymethyl-, formyl- and related transferases

Members:

- EC 2.1.2.1: glycine hydroxymethyltransferase. (6R)-5,10-methylene-5,6,7,8-tetrahydrofolate + glycine + H2O = (6S)-5,6,7,8-tetrahydrofolate + L-serine
- EC 2.1.2.2: phosphoribosylglycinamide formyltransferase 1. N(1)-(5-phospho-beta-D-ribosyl)glycinamide + (6R)-10-formyltetrahydrofolate = N(2)-formyl-N(1)-(5-phospho-beta-D-ribosyl)glycinamide + (6S)-5,6,7,8-tetrahydrofolate + H(+)
- EC 2.1.2.3: phosphoribosylaminoimidazolecarboxamide formyltransferase. (6R)-10-formyltetrahydrofolate + 5-amino-1-(5-phospho-beta-D-ribosyl)imidazole-4-carboxamide = 5-formamido-1-(5-phospho-D-ribosyl)imidazole-4-carboxamide + (6S)-5,6,7,8-tetrahydrofolate
- EC 2.1.2.4: glycine formimidoyltransferase. 5-formimidoyltetrahydrofolate + glycine = N-formimidoylglycine + (6S)-5,6,7,8-tetrahydrofolate
- EC 2.1.2.5: glutamate formimidoyltransferase. 5-formimidoyltetrahydrofolate + L-glutamate = N-formimidoyl-L-glutamate + (6S)-5,6,7,8-tetrahydrofolate
- EC 2.1.2.6: Transferred entry: 2.1.2.5 (glutamate formimidoyltransferase)
- EC 2.1.2.7: D-alanine 2-hydroxymethyltransferase. (6R)-5,10-methylene-5,6,7,8-tetrahydrofolate + D-alanine + H2O = 2-methylserine + (6S)-5,6,7,8-tetrahydrofolate
- EC 2.1.2.8: deoxycytidylate 5-hydroxymethyltransferase. dCMP + (6R)-5,10-methylene-5,6,7,8-tetrahydrofolate + H2O = 5-hydroxymethyl-dCMP + (6S)-5,6,7,8-tetrahydrofolate
- EC 2.1.2.9: methionyl-tRNA formyltransferase. L-methionyl-tRNA(fMet) + (6R)-10-formyltetrahydrofolate = N-formyl-L-methionyl-tRNA(fMet) + (6S)-5,6,7,8-tetrahydrofolate + H(+)
- EC 2.1.2.10: aminomethyltransferase. N(6)-[(R)-S(8)-aminomethyldihydrolipoyl]-L-lysyl-[protein] + (6S)-5,6,7,8-tetrahydrofolate = N(6)-[(R)-dihydrolipoyl]-L-lysyl-[protein] + (6R)-5,10-methylene-5,6,7,8-tetrahydrofolate + NH4(+)
- EC 2.1.2.11: 3-methyl-2-oxobutanoate hydroxymethyltransferase. (6R)-5,10-methylene-5,6,7,8-tetrahydrofolate + 3-methyl-2-oxobutanoate + H2O = 2-dehydropantoate + (6S)-5,6,7,8-tetrahydrofolate
- EC 2.1.2.12: Transferred entry: 2.1.1.74 (methylenetetrahydrofolate--tRNA-(uracil(54)-C(5))-methyltransferase [NAD(P)H-oxidizing])
- EC 2.1.2.13: UDP-4-amino-4-deoxy-L-arabinose formyltransferase. UDP-4-amino-4-deoxy-beta-L-arabinose + (6R)-10-formyltetrahydrofolate = UDP-4-deoxy-4-formamido-beta-L-arabinose + (6S)-5,6,7,8-tetrahydrofolate + H(+)
- EC 2.1.2.14: GDP-perosamine N-formyltransferase. GDP-alpha-D-perosamine + (6R)-10-formyltetrahydrofolate = GDP-N-formyl-alpha-D-perosamine + (6S)-5,6,7,8-tetrahydrofolate + H(+)
- EC 2.1.2.n1: Transferred entry: 2.1.2.13 (UDP-4-amino-4-deoxy-L-arabinose formyltransferase)
